Ortholog: GPI ethanolamine phosphate transferase 1
KEGG ortholog K05285
Symbol: PIGN
EC: 2.7.-.-

## Reactions catalysed
* G13128 + Phosphatidylethanolamine <=> G00148 + 1,2-Diacyl-sn-glycerol (R12351)
* Phosphatidylethanolamine + G00146 <=> Diacylglycerol + G00147 (R05920)

## Pathways
* Glycosylphosphatidylinositol (GPI)-anchor biosynthesis (map00563)
* Metabolic pathways (map01100)

## Modules
* GPI-anchor biosynthesis, core oligosaccharide (M00065)

## Diseases
* Multiple congenital anomalies-hypotonia-seizures syndrome (H01486)
* Inherited glycosylphosphatidylinositol deficiencies (H01489)

## Genes in model organisms
* Homo sapiens (human): PIGN
* Mus musculus (house mouse): Pign
* Drosophila melanogaster (fruit fly): PIG-N
* Caenorhabditis elegans (nematode): pign-1
* Saccharomyces cerevisiae (budding yeast): MCD4
* Arabidopsis thaliana (thale cress): AT3G01380
* Rattus norvegicus (rat): Pign
* Danio rerio (zebrafish): pign
* Schizosaccharomyces pombe (fission yeast): its8
* Oryza sativa japonica (Japanese rice): 4329782

## Cross-references
* COG: COG1524
* GO: 0051377

## References
* Gaynor EC et al. MCD4 encodes a conserved endoplasmic reticulum membrane protein essential for glycosylphosphatidylinositol anchor synthesis in yeast. Mol Biol Cell 10:627-48 (1999) doi:10.1091/mbc.10.3.627
